TBP: pathway-derived functional interactions
Reactome functional interaction network. Organism: Homo sapiens.

- TBP acts on [catalysis, same complex, shared input] ELL, ELL2, ELL3, ICE1, ICE2, INTS1, INTS10, INTS11, INTS12, INTS13, INTS14, INTS2, INTS3, INTS4, INTS5, INTS6, INTS7, INTS8, INTS9, NABP1, NABP2, ZC3H8.
- TBP acts on [catalysis] TP53.
- TBP acts on [expression control, same complex, shared input] CCNK, GATA3, SPI1.
- TBP acts on [expression control] ATF4, BTG1, CD74, CITED2, DEAF1, ETV4, FUS, GRHL3, H2AX, HCFC1, HLA-DRB1, ID2, ILF2, ING1, JUND, KANSL1, KLF1, MED16, MLH1, NPM1, NR0B2, NR5A1, PMF1, POC1B, POLR2J3, PRKCB, RUNX3, SKAP1, SMARCC2, SRCAP, SRSF2, STAT5A, SUB1, TAL1, TBX21, TESC, TEX15, TMEM119.
- TBP acts on and is acted on by [activation, catalysis, expression control] H3-3A.
- TBP acts on and is acted on by [activation, catalysis] H3C1, H3C15, H4C1.
- TBP acts on and is acted on by [catalysis, expression control, same complex, shared input] GTF2H2, POLR2A.
- TBP acts on and is inhibited (-) by [activation, expression control, inhibition] BRCA1.
- TBP acts on and is inhibited (-) by [activation, inhibition] MAX, MYC, NR3C1, ZBTB17.
- TBP is acted on by [activation, same complex, shared input] ERCC6, TTF1.
- TBP is acted on by [activation] CBX3, CHD3, CHD4, EHMT2, GSK3B, HDAC1, HDAC2, MBD3, MTA1, MTA2, MTA3, PCF11, RBBP4, RBBP7, SSU72, SUPT4H1, SUPT5H.
- TBP is acted on by [catalysis, same complex, shared input] CCNH, CDK7, ERCC2, ERCC3, GTF2F1, GTF2F2, GTF2H1, GTF2H3, GTF2H4, GTF2H5, KAT2B, MNAT1, POLR2B, POLR2C, POLR2D, POLR2E, POLR2F, POLR2G, POLR2H, POLR2I, POLR2J, POLR2K, POLR2L.
- TBP is acted on by [catalysis] SIRT1.
- TBP is acted on by [expression control, same reaction] CREB1.
- TBP is acted on by [expression control] CREM, ELF1.
- TBP is functionally linked, without direction, to [same complex, same reaction, shared input] SP1.
- TBP is functionally linked, without direction, to [same complex, shared input] BAZ1B, CARM1, CAVIN1, CCNT1, CCNT2, CDK9, CITED1, CRCP, DDX21, DDX5, DEK, EP300, ESR1, FOXA1, GTF2A1, GTF2A2, GTF2B, GTF2E1, GTF2E2, GTF3A, GTF3C1, GTF3C2, GTF3C3, GTF3C4, GTF3C5, GTF3C6, KAT2A, KAT5, MYBBP1A, MYO1C, NCBP1, NCBP2, NCOA1, NCOA3, PHAX, POLR1A, POLR1B, POLR1C, POLR1D, POLR1E, POLR1F, POLR1G, POLR1H, POLR3A, POLR3B, POLR3C, POLR3D, POLR3E, POLR3F, POLR3G, POLR3GL, POLR3H, POLR3K, POU2F1, POU2F2, PRMT1, RPAP2, RPRD1A, RPRD1B, RPRD2, RRN3, SF3B1, SMARCA5, SNAPC1, SNAPC2, SNAPC3, SNAPC4, SNAPC5, SRRT, TAF11, TAF13, TAF1A, TAF1B, TAF1C, TAF1D, TAF5, TAF6, TAF8, TAF9, UBTF, ZNF143.
- TBP is functionally linked, without direction, to [same complex] BDP1, BRF1, BRF2, TAF1, TAF10, TAF12, TAF15, TAF1L, TAF2, TAF3, TAF4, TAF4B, TAF7, TAF9B.
- TBP is functionally linked, without direction, to [shared input] ACTB.
- TBP is inhibited by (-) [inhibition] E2F1, E2F2, E2F3, RB1, TFDP1.